A drug

## Properties
- Formula: C15H22N4O3
- Exact mass: 306.1692
- Mol weight: 306.36

## Efficacy
- Dementia therapeutic agent, Neuroprotectant, Phosphodiesterase inhibitor

## Targets
- PDE4

## Pathways of the targets
- cAMP signaling pathway (hsa04024)

## Class
- Respiratory system agent
- DG01616  Xanthine derivative
- DG01612  Xanthine-type central nervous system stimulant

The drug described above: Propentofylline (JAN/INN)
KEGG drug D01630

## Classification
- Anatomical Therapeutic Chemical (ATC) classification > N NERVOUS SYSTEM > N06 PSYCHOANALEPTICS > N06B PSYCHOSTIMULANTS, AGENTS USED FOR ADHD AND NOOTROPICS > N06BC Xanthine derivatives > N06BC02 Propentofylline
- Drug groups > Respiratory system agent > DG01616  Xanthine derivative > DG01612  Xanthine-type central nervous system stimulant
- Target-based classification of drugs > Enzymes > Hydrolases (EC3) > Phosphodiesterases > PDE4

## Comment
- Xanthine derivative
- Treatment of Alzheimer's disease and multi-infarct dementia
- ATC code: N06BC02

## Cross-references
- CAS: 55242-55-2
- PubChem: 7848693
- ChEBI: 32061
- PDB-CCD: POY[PDBj]
- LigandBox: D01630
- J-GLOBAL: J22.661K
